Caption: Differential expressed genes between highland and lowland maize landraces encoding enzymes involved in flavonoid biosynthesis. The flavonoid biosynthesis pathway for maize including genes underlying enzymatic steps (white diamonds) and metabolic intermediates (light purple rectangles). Multiple circles next to an enzyme gene name represent multiple genes encoding that enzyme type—cross‐reference Figure and Figure for associated gene names and log2fold change values, respectively. p‐coumaroyl‐CoA, the final product in the general phenylpropanoid biosynthesis pathway (Figure ), is the entry point into the flavonoid biosynthesis pathway. Anthocyanins—cyanidin and pelargonidin; C‐glycosyl flavones—maysin; O‐glycosyl flavones—apigenin and luteolin; flavonols—kaempferol and quercetin. Genes were considered differentially expressed when significant at a 0.05 FDR rate using a Benjamini–Hochberg correction. Enzyme genes are as follows: CHS, chalcone synthase; CHI, chalcone isomerase; F3H, flavonoid‐3‐beta‐hydroxylase; FNS, flavone synthase F3’H, flavonoid‐3’‐hydroxylase; DFR, dihydroflavonol reductase; FLS, flavonol synthase; FGT, flavonol glucosyltransferase; ANS, anthocyanidin reductase; 3GT, flavonoid 3‐O glucosyltransferase; F2H, flavanone‐2‐hydroxylase; CGT, C‐glycosyltransferase; SM2, salmon silk 2; SM1, salmon silk 1. Genes up‐regulated in highland landraces are represented by blue and those up‐regulated in lowland landraces are represented by red. Full circles represent a log2fold change of 2.11 (i.e., 4.32 times higher expression); partially filled circles represent up‐regulation to a portion of 4.32 times
Paper: Transcriptional differentiation of UV‐B protectant genes in maize landraces spanning an elevational gradient in Chiapas, Mexico. Matthew A. Kost, et al. Evol Appl. 2020 Sep;13(8):1949-1967. PMC7463351, F4
Pathway figure: Differential expressed genes between highland and lowland maize landraces encoding enzymes involved in flavonoid biosynthesis
